Ligand: PZP
Organism: Homo sapiens
Protein name: Pregnancy zone protein

Receptors in cell-cell communication lists:
1. MMP2 (72 kDa type IV collagenase): listed by NicheNet v2
2. MMP9 (Matrix metalloproteinase-9): listed by NicheNet v2